Mitochondrial fatty acid beta-oxidation in Pan troglodytes (Chimpanzee)

Class: Lipid metabolism

Member: Medium-chain specific acyl-CoA dehydrogenase, mitochondrial, gene ACADM, UniProt A5A6I0, EC 1.3.8.7
  a medium-chain 2,3-saturated fatty acyl-CoA + oxidized [electron-transfer flavoprotein] + H(+) => a medium-chain (2E)-enoyl-CoA + reduced [electron-transfer flavoprotein] [RHEA:14477]
  pentanoyl-CoA + oxidized [electron-transfer flavoprotein] + H(+) => (2E)-pentenoyl-CoA + reduced [electron-transfer flavoprotein] [RHEA:43456]
  hexanoyl-CoA + oxidized [electron-transfer flavoprotein] + H(+) => (2E)-hexenoyl-CoA + reduced [electron-transfer flavoprotein] [RHEA:43464]
  octanoyl-CoA + oxidized [electron-transfer flavoprotein] + H(+) => (2E)-octenoyl-CoA + reduced [electron-transfer flavoprotein] [RHEA:48180]
  decanoyl-CoA + oxidized [electron-transfer flavoprotein] + H(+) => (2E)-decenoyl-CoA + reduced [electron-transfer flavoprotein] [RHEA:48176]
  dodecanoyl-CoA + oxidized [electron-transfer flavoprotein] + H(+) => (2E)-dodecenoyl-CoA + reduced [electron-transfer flavoprotein] [RHEA:47296]
  tetradecanoyl-CoA + oxidized [electron-transfer flavoprotein] + H(+) => (2E)-tetradecenoyl-CoA + reduced [electron-transfer flavoprotein] [RHEA:47316]
  oxidized [electron-transfer flavoprotein] + hexadecanoyl-CoA + H(+) => (2E)-hexadecenoyl-CoA + reduced [electron-transfer flavoprotein] [RHEA:43448]
  Cofactors: FAD
  Location: Mitochondrion matrix
  Function: Medium-chain specific acyl-CoA dehydrogenase is one of the acyl-CoA dehydrogenases that catalyze the first step of mitochondrial fatty acid beta-oxidation (FAO), breaking down fatty acids into acetyl-CoA and allowing the production of energy from fats. The first step of FAO consists in the proR-proR stereospecific alpha, beta-dehydrogenation of fatty acyl-CoA thioesters using the electron transfer flavoprotein (ETF) as their physiologic electron acceptor, resulting in the formation of trans-2-enoyl-CoA ((2E)-enoyl-CoA). ETF is the electron acceptor that transfers electrons to the main mitochondrial respiratory chain via ETF-ubiquinone oxidoreductase (ETF dehydrogenase). Among the different mitochondrial acyl-CoA dehydrogenases, medium-chain specific acyl-CoA dehydrogenase has preference for fatty acyl-CoAs with saturated 6 to 12 carbons long primary chains, making it but can also catalyze longer chains such as C14 and C16.
  Evidence for the pathway: by similarity
